MNXR193597: 3-oxo-5alpha-steroid 4-dehydrogenase (NADP(+))

Reaction: 17beta-hydroxy-5alpha-androstan-3,11-dione (MNXM1132679) + NADP(+) (MNXM5) = 17beta-hydroxyandrost-4-ene-3,11-dione (MNXM13970) + H(+) (MNXM1) + NADPH (MNXM738702)
Mass and charge balanced.
Compounds:
- 17beta-hydroxy-5alpha-androstan-3,11-dione (MNXM1132679; chebi:234448), C19H28O3, charge 0, SMILES C[C@]12CCC(=O)C[C@@H]1CC[C@H]1[C@@H]3CC[C@H](O)[C@@]3(C)CC(=O)[C@@H]12
- NADP(+) (MNXM5; chebi:58349), C21H25N7O17P3, charge -3, SMILES NC(=O)C1=CC=C[N+]([C@@H]2O[C@H](COP(=O)([O-])OP(=O)([O-])OC[C@H]3O[C@@H](N4C=NC5=C4N=CN=C5N)[C@H](OP(=O)([O-])[O-])[C@@H]3O)[C@@H](O)[C@H]2O)=C1
- 17beta-hydroxyandrost-4-ene-3,11-dione (MNXM13970; chebi:34133), C19H26O3, charge 0, SMILES C[C@]12CC(=O)[C@H]3[C@@H](CCC4=CC(=O)CC[C@@]43C)[C@@H]1CC[C@@H]2O
- H(+) (MNXM1; mnx:PROTON), H, charge 1, SMILES [H+]
- NADPH (MNXM738702; chebi:57783), C21H26N7O17P3, charge -4, SMILES NC(=O)C1=CN([C@@H]2O[C@H](COP(=O)([O-])OP(=O)([O-])OC[C@H]3O[C@@H](N4C=NC5=C4N=CN=C5N)[C@H](OP(=O)([O-])[O-])[C@@H]3O)[C@@H](O)[C@H]2O)C=CC1
EC numbers: 1.3.1.22 (3-oxo-5alpha-steroid 4-dehydrogenase (NADP(+)))

The same reaction in each source database:
- MetaCyc RXN-22004: 11-oxodihydrotestosterone + NADP+ <= 11-oxotestosterone + NADPH + H+
